MNXR157063: Exchange of ProGlnPro

Reaction: Prolyl-Glutaminyl-Proline (MNXM744854) [side 1] = Prolyl-Glutaminyl-Proline (MNXM744854) [side 2]
Mass and charge balanced. Transport between compartments.
Compounds:
- Prolyl-Glutaminyl-Proline (MNXM744854; biggM:proglnpro), C15H24N4O5, charge 0, SMILES NC(=O)CC[C@H](NC(=O)C1CCCN1)C(=O)N1CCC[C@H]1C(=O)O

The same reaction in each source database:
- BiGG EX_proglnpro_e (Exchange of ProGlnPro): Prolyl-Glutaminyl-Proline [model boundary] = Prolyl-Glutaminyl-Proline [extracellular]
